Organism: Mus musculus
Source: miRTarBase
Content: experimentally tested microRNA to target interactions; genes are those of the organism named

Weak evidence from HITS-CLIP, PMID 21258322 (3):
- Rcan2 (regulator of calcineurin 2)
- Gpr165 (G protein-coupled receptor 165)
- Slamf8 (SLAM family member 8)

Weak evidence from HITS-CLIP, PMID 23142080 (5):
- Abcd3 (ATP-binding cassette, sub-family D member 3)
- Ldlr (low density lipoprotein receptor)
- Magee2 (MAGE family member E2)
- Cwc25 (CWC25 spliceosome-associated protein)
- Tbl2 (transducin (beta)-like 2)

Weak evidence from HITS-CLIP, PMID 25083871 (7):
- Afg3l1 (AFG3-like AAA ATPase 1)
- Atp8b1 (ATPase, class I, type 8B, member 1)
- Braf (B-Raf proto-oncogene, serine/threonine kinase)
- Cdk5r1 (cyclin dependent kinase 5, regulatory subunit 1)
- Ermn (ermin, ERM-like protein)
- Ildr2 (immunoglobulin-like domain containing receptor 2)
- Nwd1 (NACHT and WD repeat domain containing 1)

microRNA: mmu-miR-345-3p
